Curated chemical-gene interactions, Comparative Toxicogenomics Database
Organism: Rattus norvegicus

The compound binds to protein:
- Ar (PMID 14565775)

Compound: Propanil (MeSH D011411)
